A glycan

[Properties]
Mass: 1582.4 (Asn)
Composition: (Gal)1 (GlcNAc)3 (Man)5 (Asn)1

This glycan is (Gal)1 (GlcNAc)3 (Man)5 (Asn)1.
KEGG glycan G10881

[Cross-references]
CCSD
:
11867
29107
29589
39401
43554
50779
GlyTouCan:
G16828VN
JCGGDB:
JCGG-STR007638
